Ola1: innate immunity interactions
Curated in InnateDB. Organism: Mus musculus.

Eed interacts with Ola1 (physical association). coimmunoprecipitation, stem cell, embryo, PMID 24457600; affinity chromatography technology, PMID 24457600